Toll gates to periodontal host modulation and vaccine therapy
Toll gates to periodontal host modulation and vaccine therapy. George Hajishengallis. Periodontol 2000. ;51:181-207. PMC2775135, Fig. 1

P. gingivalis activates the high-affinity conformation of CR3 through TLR2 inside-out signalling involving Rac1 and phosphatidylinositol 3-kinase (PI3K) (, ). CD14 participates in the pathway as a coreceptor for efficient P. gingivalis-induced TLR2 stimulation, which in parallel activates a distinct nuclear factor-κB-dependent pro-inflammatory/antimicrobial pathway (, ). Intriguingly, P. gingivalis can interact with activated CR3 leading to its internalization and outside-in signalling, which via extracellular signal-related kinase 1/2 (ERK1/2) downregulates IL-12 p35 and p40 mRNA expression. This in turn inhibits production of bioactive IL-12 and undermines IL-12-mediated immune clearance of the pathogen (, ). Blocking TLR2 would counteract this immune evasion strategy but may also suppress protective nuclear factor-κB-dependent antimicrobial responses. On the other hand, inhibitors of signalling intermediates of the inside-out pathway or antagonists of CR3 may selectively target this immune evasion mechanism. The latter approach (CR3 antagonism) was successfully tested in the mouse periodontitis model ().
